Pathway: XMP biosynthesis via de novo pathway
Organism: Staphylococcus aureus (strain bovine RF122 / ET3-1)

Class: Purine metabolism

Sub-pathway: XMP from IMP
Step 1 of 1: Inosine-5'-monophosphate dehydrogenase, gene guaB (SAB0340), UniProt Q2YVL6, EC 1.1.1.205
  IMP + NAD(+) + H2O = XMP + NADH + H(+) [RHEA:11708]
  Cofactors: K(+)
  Regulation: Mycophenolic acid (MPA) is a non-competitive inhibitor that prevents formation of the closed enzyme conformation by binding to the same site as the amobile flap. In contrast, mizoribine monophosphate (MZP) is a competitive inhibitor that induces the closed conformation. MPA is a potent inhibitor of mammalian IMPDHs but a poor inhibitor of the bacterial enzymes. MZP is a more potent inhibitor of bacterial IMPDH.
  Evidence for the pathway: by sequence model
